MNXR173326: 1-O-(4-Hydroxy-3,5-dimethoxycinnamoyl)-beta-D-glucose:choline 1-O-(4-Hydroxy-3,5-dimethoxycinnamoyl)transferase

Reaction: 1-O-(trans-sinapoyl)-beta-D-glucose (MNXM1106720) + choline (MNXM90) = beta-D-glucose (MNXM1364060) + O-sinapoylcholine (MNXM2431)
Mass and charge balanced.
Compounds:
- 1-O-(trans-sinapoyl)-beta-D-glucose (MNXM1106720; chebi:16546), C17H22O10, charge 0, SMILES COC1=CC(/C=C/C(=O)O[C@@H]2O[C@H](CO)[C@@H](O)[C@H](O)[C@H]2O)=CC(OC)=C1O
- choline (MNXM90; chebi:15354), C5H14NO, charge 1, SMILES C[N+](C)(C)CCO
- beta-D-glucose (MNXM1364060; chebi:15903), C6H12O6, charge 0, SMILES OC[C@H]1O[C@@H](O)[C@H](O)[C@@H](O)[C@@H]1O
- O-sinapoylcholine (MNXM2431; chebi:16353), C16H24NO5, charge 1, SMILES COC1=CC(/C=C/C(=O)OCC[N+](C)(C)C)=CC(OC)=C1O
EC numbers: 2.3.1.91 (sinapoylglucose--choline O-sinapoyltransferase)

The same reaction in each source database:
- ModelSEED rxn15389 (1-O-(4-Hydroxy-3,5-dimethoxycinnamoyl)-beta-D-glucose:choline 1-O-(4-Hydroxy-3,5-dimethoxycinnamoyl)transferase; 1-O-(4-hydroxy-3,5-dimethoxycinnamoyl)-beta-D-glucose:choline 1-O-(4-hydroxy-3,5-dimethoxycinnamoyl)transferase; R03075; Sinapoylglucose--choline O-sinapoyltransferase; sinapine synthase; sinapoylglucose-choline O-sinapoyltransferase): beta-D-Glucose + Sinapine = Choline + 1-O-Sinapoyl-beta-D-glucose
- ModelSEED rxn32668 (Sinapoylglucose--choline O-sinapoyltransferase; 1-O-(4-Hydroxy-3,5-dimethoxycinnamoyl)-beta-D-glucose:choline 1-O-(4-Hydroxy-3,5-dimethoxycinnamoyl)transferase; 1-O-(4-hydroxy-3,5-dimethoxycinnamoyl)-beta-D-glucose:choline 1-O-(4-hydroxy-3,5-dimethoxycinnamoyl)transferase; rxn42_v; sinapine synthase; sinapoylglucose-choline O-sinapoyltransferase): Choline + 1-O-Sinapoyl-beta-D-glucose = beta-D-Glucose + Sinapine
